Category: Hyperpotassemia and Hypertension, Familial
Organism: Homo sapiens
Source: DisGeNet, disease

Members (9):
GNAS, KLHL3, NR3C2, SCNN1A, SCNN1B, SCNN1G, STX16, WNK1, WNK4